Data on one enzyme class from the literature (BRENDA) (part 2 of 2)
Reaction: benzene-1,4-diol + O2 = (2Z,4E)-4-hydroxy-6-oxohexa-2,4-dienoate
Substrates and products in Pseudomonas putida: hydroquinone + O2 -> gamma-hydroxymuconic acid semialdehyde [Shen 2010]
Variants in Pseudomonas putida: expression of the hydroquinone dioxygenase PnpC1C2 multi-component protein complex in Escherichia coli results in conversion of hydroquinone to 4-hydroxymuconic semialdehyde [Shen 2010]
Subunits in Pseudomonas putida: x * 19000, subunit PnpC1 [Shen 2010]; x * 38000, subunit PnpC2 [Shen 2010]
Molecular weight in Pseudomonas putida: 19000 Da (x * 19000, subunit PnpC1) [Shen 2010]; 38000 Da (x * 38000, subunit PnpC2) [Shen 2010]
Substrates and products in Pseudomonas fluorescens ACB: 2,3-difluorohydroquinone + O2 -> ? (80% of the activity with hydroquinone) [Moonen 2008]; 2,5-difluorohydroquinone + O2 -> ? (75% of the activity with hydroquinone) [Moonen 2008]; 3,5-difluorohydroquinone + O2 -> ? (90% of the activity with hydroquinone) [Moonen 2008]; bromohydroquinone + O2 -> ? (30% of the activity with hydroquinone) [Moonen 2008]; no substrate: tetrafluorohydroquinone, 1,2,4-trihydroxybenzene, gentisate, catechol, resorcinol, pyrogallol, and phenol [Moonen 2008]
Natural substrates and products in Lactococcus lactis IL1403: 2-methylhydroquinone + O2 -> ? [Mancini 2015]; benzene-1,4-diol + O2 -> (2Z,4E)-4-hydroxy-6-oxohexa-2,4-dienoate [Mancini 2015]; YaiA is a hydroquinone dioxygenase that converts hydroquinone putatively to 4-hydroxymuconic semialdehyde in an oxygen-consuming reaction. Hydroquinone and methylhydroquinone are both substrates of YaiA [Mancini 2015]
Substrates and products in Lactococcus lactis IL1403: 2,5-dimethylhydroquinone + O2 -> 2-methylmaleylacetone [Mancini 2015]; 2-methylhydroquinone is a slightly better substrate than unsubstituted hydroquinone [Mancini 2015]
Substrates and products in Pseudomonas moorei: 1,2,4-benzenetriol + O2 -> maleylacetic acid [Zur 2020]; hydroquinone + O2 -> 4-hydroxymuconic acid semialdehyde [Zur 2020]
Substrates and products in Cupriavidus necator JMP 134-1: hydroquinone + O2 -> 4-hydroxymuconic semialdehyde [Yin 2010]; no substrate: hydroxyquinol, catechol, 2-aminophenol,4-aminophenol, protocatechuate, and gentisate [Yin 2010]
Substrates and products in Pseudomonas moorei KB4: 1,2,4-benzenetriol + O2 -> maleylacetic acid [Zur 2020]; hydroquinone + O2 -> 4-hydroxymuconic acid semialdehyde [Zur 2020]
Substrates and products in Pseudomonas putida DLL-E4: hydroquinone + O2 -> gamma-hydroxymuconic acid semialdehyde [Shen 2010]

Substrates and products in Pseudomonas sp. 1-7: hydroquinone + O2 -> 4-hydroxymuconic acid semialdehyde [Zhang 2012]

Enzyme: EC 1.13.11.66: hydroquinone 1,2-dioxygenase.
Protein in Pseudomonas putida: pnpC1 (C6FI40), pnpC2 (C6FI41) (pnpC1 (C6FI40): subunit C1, part of the PnpC1C2 multi-component protein complex; pnpC2 (C6FI41): subunit C2, part of the PnpC1C2 multi-component protein complex) [Shen 2010]
Names used in Pseudomonas putida: PnpC1 [Shen 2010]; PnpC2 [Shen 2010]
Protein in Pseudomonas fluorescens ACB: studied in [Moonen 2008]
Protein in Lactococcus lactis IL1403: studied in [Mancini 2015]
Protein in Pseudomonas moorei: studied in [Zur 2020]
Names used in Pseudomonas moorei: ring-cleavage hydroquinone 1,2-dioxygenase [Zur 2020]
Protein in Cupriavidus necator JMP 134-1: studied in [Yin 2010]
Protein in Pseudomonas moorei KB4: studied in [Zur 2020]
Protein in Pseudomonas putida DLL-E4: pnpC1 (C6FI40), pnpC2 (C6FI41) (pnpC1 (C6FI40): subunit C1, part of the PnpC1C2 multi-component protein complex; pnpC2 (C6FI41): subunit C2, part of the PnpC1C2 multi-component protein complex) [Shen 2010]

References:
[Shen 2010] Shen, W.; Liu, W.; Zhang, J.; Tao, J.; Deng, H.; Cao, H.; Cui, Z. Cloning and characterization of a gene cluster involved in the catabolism of p-nitrophenol from Pseudomonas putida DLL-E4 (2010), Biores. Technol., 101, 7516-7522.
[Zhang 2012] Zhang, S.; Sun, W.; Xu, L.; Zheng, X.; Chu, X.; Tian, J.; Wu, N.; Fan, Y. Identification of the para-nitrophenol catabolic pathway, and characterization of three enzymes involved in the hydroquinone pathway, in Pseudomonas sp. 1-7 (2012), BMC Microbiol., 12, 27.
[Yin 2010] Yin, Y.; Zhou, N.Y. Characterization of MnpC, a hydroquinone dioxygenase likely involved in the meta-nitrophenol degradation by Cupriavidus necator JMP134 (2010), Curr. Microbiol., 61, 471-476.
[Moonen 2008] Moonen, M.J.; Synowsky, S.A.; van den Berg, W.A.; Westphal, A.H.; Heck, A.J.; van den Heuvel, R.H.; Fraaije, M.W.; van Berkel, W.J. Hydroquinone dioxygenase from Pseudomonas fluorescens ACB: a novel member of the family of nonheme-iron(II)-dependent dioxygenases (2008), J. Bacteriol., 190, 5199-5209.
[Mancini 2015] Mancini, S.; Abicht, H.K.; Gonskikh, Y.; Solioz, M. A copper-induced quinone degradation pathway provides protection against combined copper/quinone stress in Lactococcus lactis IL1403 (2015), Mol. Microbiol., 95, 645-659 .
[Zur 2020] Zur, J.; Pinski, A.; Michalska, J.; Hupert-Kocurek, K.; Nowak, A.; Wojcieszynska, D.; Guzik, U. A whole-cell immobilization system on bacterial cellulose for the paracetamol-degrading Pseudomonas moorei KB4 strain (2020), Int. Biodeter. Biodegrad., 149, 104919 .